Organism: Escherichia coli O1:K1 / APEC

Sub-pathway: D-fructose 6-phosphate from N-acetylneuraminate
Step 1 of 5: N-acetylneuraminate lyase, gene nanA (Ecok1_32150), UniProt A1AGB9, EC 4.1.3.3
  aceneuramate = aldehydo-N-acetyl-D-mannosamine + pyruvate [RHEA:23296]
  Location: Cytoplasm
  Evidence for the pathway: by sequence model
Step 2 of 5: N-acetylmannosamine kinase, gene nanK (Ecok1_32120), UniProt A1AGB6, EC 2.7.1.60
  an N-acyl-D-mannosamine + ATP = an N-acyl-D-mannosamine 6-phosphate + ADP + H(+) [RHEA:23832]
  Function: Catalyzes the phosphorylation of N-acetylmannosamine (ManNAc) to ManNAc-6-P.
  Evidence for the pathway: by sequence model
Step 3 of 5: N-acetylmannosamine-6-phosphate 2-epimerase, gene nanE (Ecok1_32130), UniProt A1AGB7, EC 5.1.3.9
  an N-acyl-D-mannosamine 6-phosphate => an N-acyl-D-glucosamine 6-phosphate [RHEA:23932]
  aldehydo-N-acetyl-D-mannosamine 6-phosphate => N-acetyl-D-glucosamine 6-phosphate [RHEA:25257]
  Evidence for the pathway: by sequence model
Step 5 of 5: Glucosamine-6-phosphate deaminase, gene nagB (Ecok1_05830), UniProt A1A8T7, EC 3.5.99.6
  alpha-D-glucosamine 6-phosphate + H2O = beta-D-fructose 6-phosphate + NH4(+) [RHEA:12172]
  Regulation: Allosterically activated by N-acetylglucosamine 6-phosphate (GlcNAc6P).
  Function: Catalyzes the reversible isomerization-deamination of glucosamine 6-phosphate (GlcN6P) to form fructose 6-phosphate (Fru6P) and ammonium ion.
  Evidence for the pathway: by sequence model

Pathway: N-acetylneuraminate degradation (amino-sugar metabolism) in Escherichia coli O1:K1 / APEC.
